Regulator: MORC2 (MORC family CW-type zinc finger 2)
Species: Homo sapiens
Database: CollecTRI2
Regulator class: candidate transcription cofactor
Content: signed links from curated resources and from text mining of abstracts (ExTRI2); counts in brackets are statements of an increase or a decrease

Activated targets (8):
- CCN2 (cellular communication network factor 2): ExTRI2; PMID 34974534
- CCND1 (cyclin D1): ExTRI2; PMID 35727356
- CTNNB1 (catenin beta 1): ExTRI2 (2 up, 0 down); PMID 35727356
- HDAC4 (histone deacetylase 4): ExTRI2; PMID 36234785
- LDHA (lactate dehydrogenase A): ExTRI2 (2 up, 0 down); PMID 33626175, 37815456
- MYC (MYC proto-oncogene, bHLH transcription factor): ExTRI2; PMID 35727356, 37815456
- PARP1 (poly(ADP-ribose) polymerase 1): ExTRI2; PMID 31616951
- SNAI1 (snail family transcriptional repressor 1): ExTRI2; PMID 34974534

Repressed targets (13):
- CA9 (carbonic anhydrase 9): ExTRI2 (0 up, 3 down); PMID 20110259
- CCNB1 (cyclin B1): ExTRI2; PMID 32112098
- CDH1 (cadherin 1): ExTRI2 (0 up, 2 down); PMID 37815456
- CDK1 (cyclin dependent kinase 1): ExTRI2; PMID 32112098
- CDKN1A (cyclin dependent kinase inhibitor 1A): ExTRI2 (0 up, 4 down); PMID 26098774, 36234785
- CXCL8 (C-X-C motif chemokine ligand 8): ExTRI2; PMID 36234785
- DAPK1 (death associated protein kinase 1): ExTRI2; PMID 37737260
- IL6 (interleukin 6): ExTRI2; PMID 36234785
- NDRG1 (N-myc downstream regulated 1): ExTRI2 (0 up, 8 down); PMID 34913078, 30407715
- NF2 (NF2, moesin-ezrin-radixin like (MERLIN) tumor suppressor): ExTRI2; PMID 29555977
- SORBS2 (sorbin and SH3 domain containing 2): ExTRI2 (0 up, 4 down); PMID 26476214, 29339121
- TP53 (tumor protein p53): ExTRI2; PMID 36234785
- WWC1 (WW and C2 domain containing 1): ExTRI2; PMID 29555977

Targets with no sign in the literature, given a negative sign by the database's default rules (1):
- CD44 (CD44 molecule (IN blood group)): ExTRI2; PMID 30093560
